Relations of Homo sapiens TMEM221 in Comparative Toxicogenomics Database, through Pathway Commons

TMEM221 is affected by Aflatoxin B2 alpha [PMID 30157460]; N(alpha)-methyl-L-tryptophan [PMID 31054353]; Resveratrol [PMID 23557933]; S-(1,2-dichlorovinyl)-L-cysteine [PMID 35811015]; belinostat [PMID 26272509]; benzo[e]pyrene [PMID 30157460]; lipopolysaccharide [PMID 35811015]; methapyrilene [PMID 30157460]; phenylmercury acetate [PMID 26272509]; silicon dioxide [PMID 34973136]; sunitinib [PMID 31533062]; titanium dioxide [PMID 27760801, 34973136]; valproic acid [PMID 28001369].